DISC complex (CD95, FADD, CASP8)
Homo sapiens, CORUM

This complex formation was induced by 5-FU.

Synonyms: Death inducing signaling complex
Functions: apoptotic signaling pathway
Cell line: HCT116 cells
Purification: coimmunoprecipitation
Reference: PMID 19347032

Subunits (3):
- CASP8 (caspase 8): Caspase-8
- FADD (Fas associated via death domain): FAS-associated death domain protein
- FAS (Fas cell surface death receptor): CD95 antigen
